Relations of Homo sapiens ARL2-SNX15 in Comparative Toxicogenomics Database, through Pathway Commons

ARL2-SNX15 is affected by clothianidin [PMID 31626844].